Pathway: dTTP biosynthesis
Organism: Schizosaccharomyces pombe (strain 972 / ATCC 24843) (Fission yeast)

Class: Pyrimidine metabolism

Member: Probable thymidylate synthase, gene SPAC15E1.04, UniProt Q9UTI7, EC 2.1.1.45
  dUMP + (6R)-5,10-methylene-5,6,7,8-tetrahydrofolate = 7,8-dihydrofolate + dTMP [RHEA:12104]
  Location: Cytoplasm
Member: Thymidylate kinase, gene tmp1, UniProt P36590, EC 2.7.4.9
  dTMP + ATP => dTDP + ADP [RHEA:13517] PMID:1327149
  Evidence for the pathway: curator inference (PMID:1327149)
